# JAK2
Type: protein
Organism: Homo sapiens
Identifier: O60674
Protein name: Tyrosine-protein kinase JAK2

Curated causal relations that act on it:
APOA1 (Apolipoprotein A-I) up-regulates the activity of JAK2 (indirect).
  Evidence (PMID 14668333; Homo sapiens): ApoA-I Stimulates JAK2 Autophosphorylation. the interaction of apolipoproteins with ABCA1-expressing cells activates JAK2, which in turn activates a process that enhances apolipoprotein interactions with ABCA1 and lipid removal from cells

CSF2RA (Granulocyte-macrophage colony-stimulating factor receptor subunit alpha) up-regulates JAK2 (indirect).
  Evidence (PMID 9028317; Homo sapiens): We show that the amount of jak2 physically associated with gm-csfr beta chain is increased after gm-csf stimulation and that gm-csf triggers both beta chain and jak2 tyrosine phosphorylation

EGFR (Epidermal growth factor receptor) up-regulates the activity of JAK2 (indirect).
  Evidence (PMID 15284024; Mus musculus, keratinocyte; JAK activation occurs upon ligand-mediated receptor multimerization because two JAKs are brought into close proximity, allowing trans-phosphorylation. The activated JAKs subsequently phosphorylate additional targets, including both the receptors and the major substrates, STATs.): Two possibilities for STAT activation exist: a janus kinase (JAK)-dependent and a JAK-independent mechanism. Herein, we demonstrate that EGFR overexpression in primary esophageal keratinocytes activates STAT in a JAK-dependent fashion

CSF2RA (Granulocyte-macrophage colony-stimulating factor receptor subunit alpha) up-regulates the activity of JAK2 by binding.
  Evidence (PMID 8977526; Homo sapiens): JAK2 is a primary kinase regulating all the known activities of GM-CSF. JAK2 mediates GM-CSF induced c-fos activation through receptor phosphorylation and Shc/PTP 1D activation.

IFNGR1 (Interferon gamma receptor 1) up-regulates JAK2 by binding.
  Evidence (PMID 17063185; Homo sapiens): Interferon- (ifn;type ii ifn) induces reorganization of the ifn-receptor subunits, ifngr1 and ifngr2, activating the janus kinases jak1 and jak2, which are constitutively associated with each subunit, respectively
  Evidence (PMID 15864272; Homo sapiens): The only type ii ifn, ifn-, binds a distinct cell-surface receptor, which is known as the type ii ifn receptor. This receptor is also composed of two subunits, ifngr1 and ifngr2, which are associated with jak1 and jak2, respectively. Activation of the jaks that are associated with the type i ifn receptor results in tyrosine phosphorylation of stat2

IFNGR1 (Interferon gamma receptor 1) up-regulates the activity of JAK2 by binding.
  Evidence (PMID 23898330; Homo sapiens): In the classical model of IFNgamma signaling, dimeric IFNgamma cross-links the IFNGR1 receptor subunit that results in allosteric changes in receptor cytoplasmic domain. This results in movement of JAK2 from receptor subunit IFNGR2 to IFNGR1. The JAKs autophosphorylate and then phosphorylate IFNGR1 cytoplasmic domain. This results in binding, phosphorylation, and dimer formation of STAT1_. The dimeric STAT1_ dissociates from receptor and undergoes nuclear translocation via an intrinsic NLS for specific gene activation

IFNGR2 (Interferon gamma receptor 2) up-regulates the activity of JAK2 by binding.
  Evidence (PMID 23898330; Homo sapiens, macrophage): In the classical model of IFNgamma signaling, dimeric IFNgamma cross-links the IFNGR1 receptor subunit that results in allosteric changes in receptor cytoplasmic domain. This results in movement of JAK2 from receptor subunit IFNGR2 to IFNGR1. The JAKs autophosphorylate and then phosphorylate IFNGR1 cytoplasmic domain. This results in binding, phosphorylation, and dimer formation of STAT1_. The dimeric STAT1_ dissociates from receptor and undergoes nuclear translocation via an intrinsic NLS for specific gene activation

IFNGR2/INFGR1 (complex: IFNGR1, IFNGR2) up-regulates the activity of JAK2 by binding.
  Evidence (PMID 23898330; Homo sapiens, macrophage): In the classical model of IFNgamma signaling, dimeric IFNgamma cross-links the IFNGR1 receptor subunit that results in allosteric changes in receptor cytoplasmic domain. This results in movement of JAK2 from receptor subunit IFNGR2 to IFNGR1. The JAKs autophosphorylate and then phosphorylate IFNGR1 cytoplasmic domain. This results in binding, phosphorylation, and dimer formation of STAT1_. The dimeric STAT1_ dissociates from receptor and undergoes nuclear translocation via an intrinsic NLS for specific gene activation

IL23R (Interleukin-23 receptor) up-regulates JAK2 by binding.
  Evidence (PMID 12023369; Homo sapiens, T-lymphocyte): Il-23 activates the same jak-stat signaling molecules as il-12: jak2, tyk2, and stat1, -3, -4, and -5, but stat4 activation is substantially weaker and different dna-binding stat complexes form in response to il-23 compared with il-12.

IL31RA (Interleukin-31 receptor subunit alpha) up-regulates JAK2 by binding.
  Evidence (PMID 18926762; Homo sapiens): Il-31 can activate janus kinase (jak) 1 and jak2 signaling molecules after binding to its receptor complex.

IL3RA (Interleukin-3 receptor subunit alpha) up-regulates JAK2 by binding.
  Evidence (PMID 15795318; Homo sapiens): Indeed, only upon fibronectin adhesion is janus kinase 2 (jak2) recruited to the beta1 integrin-il-3r complex and triggers il-3r beta common phosphorylation, leading to the formation of docking sites for activated stat5a.

Interleukin-23 receptor-ligand complex (complex: IL12B, IL12RB1, IL23A, IL23R) up-regulates the activity of JAK2 by binding.
  Evidence (PMID 12023369; Homo sapiens): IL-23 is a heterodimeric cytokine composed of the IL-12p40 "soluble receptor" subunit and a novel cytokine-like subunit related to IL-12p35, termed p19. Human and mouse IL-23 exhibit some activities similar to IL-12, but differ in their capacities to stimulate particular populations of memory T cells. Like IL-12, IL-23 binds to the IL-12R subunit IL-12Rbeta1. However, it does not use IL-12Rbeta2. In this study, we identify a novel member of the hemopoietin receptor family as a subunit of the receptor for IL-23, "IL-23R." IL-23R pairs with IL-12Rbeta1 to confer IL-23 responsiveness on cells expressing both subunits. IL-23R associates constitutively with Jak2 and in a ligand-dependent manner with stat3.

KIT (Mast/stem cell growth factor receptor Kit) up-regulates the activity of JAK2 by binding.
  Evidence (PMID 15526160; Homo sapiens): C-Kit stimulates rapid and transient tyrosine phosphorylation of JAK2. JAK2 was found to be constitutively associated with c-Kit, with increased association after ligand stimulation of c-Kit

LEPR (Leptin receptor) up-regulates the activity of JAK2 by binding.
  Evidence (PMID 18718905; Homo sapiens, HT-1080 cell): Janus kinase 2 (JAK2) is associated with LEPRb and autophosphorylates in response to leptin. JAK2 also phosphorylates LEPRb, STAT3, and multiple other downstream molecules.

SH2B1 (SH2B adapter protein 1) up-regulates the activity of JAK2 by binding.
  Evidence (PMID 27154742): The SH2B adaptor protein 1 (SH2B1) is a key regulator of leptin, as it enhances leptin signalling by both stimulating Janus kinase 2 (JAK2) activity and assembling a JAK2/IRS1/2 signalling complex

PTPN11 (Tyrosine-protein phosphatase non-receptor type 11) stabilizes JAK2 by dephosphorylation at Tyr1007 (VLPQDKEyYKVKEPG).
  Evidence (PMID 14522994; Homo sapiens): We report that SHP-2 dephosphorylates tyrosine (Tyr-1007) of Jak2 kinase, a critical recruitment site for the ubiquitin ligase-associated inhibitory protein suppressor of cytokine signaling-1 (SOCS-1), thereby contributing to Jak2 stability. Inactivation of SHP-2 function by blocking receptor/SHP-2 association or by using a catalytically inactive mutant of SHP-2 led to a marked increase in Jak2 ubiquitination/degradation, Jak2 phosphorylation on Tyr-1007, and Jak2/SOCS-1 association

PTPN11 (Tyrosine-protein phosphatase non-receptor type 11) up-regulates the activity of JAK2 by dephosphorylation at Tyr570 (VRREVGDyGQLHETE).
  Evidence (PMID 30108215; Homo sapiens): Consistently, JAK2/STAT3 signaling was enhanced by overexpression of SHP2 with decreased levels of pJAK2 and increased levels of pJAK2 and pSTAT3 , while it was found suppressed by overexpression of SHP2 (Fig. 6b). We demonstrate that SHP2 can dephosphorylate JAK2 at Y570 to promote TGFβ-dependent activation of JAK2 and its downstream mediator STAT3 (Supplementary Fig. 4a).

ABL1 (Tyrosine-protein kinase ABL1) up-regulates the activity of JAK2 by phosphorylation at Tyr1007 (VLPQDKEyYKVKEPG).
  Evidence (PMID 11593427; in vitro): Jak2 peptide substrate studies indicated that the Bcr-Abl and Abl tyrosine kinases specifically phosphorylated Y1007 of Jak2 but only poorly phosphorylated Y1008. Phosphorylation of Y1007 of Jak2 is known to be critical for its tyrosine kinase activation.

BCR-ABL (fusion protein) up-regulates the activity of JAK2 by phosphorylation at Tyr1007 (VLPQDKEyYKVKEPG).
  Evidence (PMID 11593427; Mus musculus): In this report, we show that Bcr–Abl forms a complex with Jak2, and induces tyrosine phosphorylation of Jak2; full phosphorylation requires the SH2 domain of Bcr–Abl. We found that Y1007 of Jak2 was phosphorylated in Bcr–Abl positive cells; phosphorylation of Jak2 Y1007 is known to be required for Jak2 kinase activation.

EPHA4 (Ephrin type-A receptor 4) up-regulates the activity of JAK2 by phosphorylation.
  Evidence (PMID 28686668; Homo sapiens): EphA4 phosphorylates JAK2. These findings suggest that EphA4 activates not only growth hormone receptor, as shown above, but also JAK2 by direct phosphorylation.

IL10RA (Interleukin-10 receptor subunit alpha) up-regulates the activity of JAK2 by phosphorylation.
  Evidence (PMID 26260587; Homo sapiens, macrophage): IL10R2 recruits cytoplasmic protein Jak1 followed by phosphorylation of tyrosine at position 705 in the STAT3 (705Y-STAT3) molecule. Phosphorylated STAT3 forms a homodimer, which is then translocated to the nucleus to facilitate transcriptional regulation of target genes.

IL4R (Interleukin-4 receptor subunit alpha) up-regulates the activity of JAK2 by phosphorylation.
  Evidence (PMID 18852293; Homo sapiens, macrophage): Downstream intracellular signaling from the IL-4IL-4Rc complex involves activation of the Jak1 and Jak3 kinases, phosphorylation of the Stat6 transcription factor, and activation of the insulin receptor substrate (IRS)-2 and Dok2-signaling intermediates. IL-13 initially binds to IL-13R1 with intermediate affinity, and then heterodimerizes with IL-4R. The IL-13IL-13R1IL-4R complex activates the Tyk2, Jak2, and Jak1 kinases and Stat6.

IL5RA (Interleukin-5 receptor subunit alpha) up-regulates the activity of JAK2 by phosphorylation.
  Evidence (PMID 7602114; Homo sapiens): Jak 2 is physically associated with the IL-5b receptor. The binding of IL-5 to its receptor results in tyrosine phosphorylation and activation of Jak 2 tyrosine kinase within 1 to 3 min.

IL6R (Interleukin-6 receptor subunit alpha) up-regulates the activity of JAK2 by phosphorylation.
  Evidence (PMID 23869758; Homo sapiens): On binding of IL-6 to its receptor IL-6R, JAK2 is phosphorylated, then STAT3 is phosphorylated by JAK2

IL6ST (Interleukin-6 receptor subunit beta) up-regulates the activity of JAK2 by phosphorylation at Tyr1007 (VLPQDKEyYKVKEPG), Tyr1008 (LPQDKEYyKVKEPGE).
  Evidence (PMID 9716487; Homo sapiens): All IL-6-type cytokines recruit gp130to their receptot complexes They either signal via gp130 alone [8] or in combination with LIFR [9] or the recently cloned OSMR [10], which are all able to activate Jaks proteins. Two tyrosine residues at the corresponding positions of Jak2 (tyrosine-1007 and tyrosine-1008) were found to be phosphorylated, and a single mutation of tyrosine-1007 eliminated essentially all tyrosine kinase activity [59].

JAK2 (Tyrosine-protein kinase JAK2) up-regulates JAK2 by phosphorylation at Tyr868 (GSVEMCRyDPLQDNT), Tyr221 (IRAKIQDyHILTRKR), Tyr966 (QICKGMEyLGTKRYI).
  Evidence (PMID 20304997; Homo sapiens, HEK-293 cell): Tyrosines 868, 966, and 972 in the kinase domain of jak2 are autophosphorylated and required for maximal jak2 kinase activity
  Evidence (PMID 15143187; Homo sapiens, HEK-293 cell): Autophosphorylation of jak2 on tyrosines 221 and 570 regulates its activity with phosphorylation of tyrosine 221 increasing kinase activity

JAK2 (Tyrosine-protein kinase JAK2) up-regulates the activity of JAK2 by phosphorylation at Tyr221 (IRAKIQDyHILTRKR), Tyr637 (KFGSLDTyLKKNKNC), Tyr1007 (VLPQDKEyYKVKEPG), Tyr201 (DQTPLAIyNSISYKT), Tyr813 (NSLFTPDyELLTEND), Tyr972 (EYLGTKRyIHRDLAT).
  Evidence (PMID 15143187; Homo sapiens, HEK-293 cell): JAK2 is autophosphorylated on tyrosines 221 and 1007. tyrosines 221 and 570 in JAK2 may serve as regulatory sites in JAK2, with phosphorylation of tyrosine 221 increasing kinase activity and phosphorylation of tyrosine 570 decreasing kinase activity
  Evidence (PMID 19364823; Homo sapiens, HEK-293 cell; 16705160:The effect of Ser523 on Jak2 function was independent of Tyr570-mediated inhibition.): Analysis of in vitro autophosphorylated jak2while cytokine receptor stimulation mediates the phosphorylation of both tyr317 and tyr637, these residues oppositely regulate jak2-dependent signaling: the mutation of tyr317 enhances jak2 function, suggesting a role for the phosphorylation of tyr317 in the inhibition of jak2. Conversely, mutation of tyr637 reduces jak2 signaling, suggesting a role for the phosphorylation of this residue in the activation of jak2.
  Evidence (PMID 9111318; in vitro): Multiple autophosphorylation sites on Jak2, including Y1007 and Y1008. Activation of Jak2 catalytic activity requires phosphorylation of Y1007 in the kinase activation loop.
  Evidence (PMID 17027227; Chlorocebus aethiops, COS-7 cell): Site of Jak2 tyrosine autophosphorylation; namely, tyrosine 201. Jak2 tyrosine residue 201 was the principal mediator of SHP-2 binding as conversion of this tyrosine residue to phenylalanine abolished this interaction
  Evidence (PMID 15121872; Homo sapiens, HEK-293 cell; 16705160:The effect of Ser523 on Jak2 function was independent of Tyr570-mediated inhibition.): Tyrosine 813 is a site of jak2 autophosphorylation critical for activation of jak2 by sh2-b betawe show that phosphorylation of tyrosine 813 is required for the sh2 domain-containing adapter protein sh2-b beta to bind jak2 and to enhance the activity of jak2 and stat5b.
  Evidence (PMID 20304997; Homo sapiens, HEK-293 cell): Tyrosines 868, 966, and 972 in the kinase domain of jak2 are autophosphorylated and required for maximal jak2 kinase activity

PRKCA (Protein kinase C alpha type) up-regulates the activity of JAK2 by phosphorylation at Thr174 (KVPVTHEtQEECLGM), Ser518 (VFRTNGVsDVPTSPT).
  Evidence (PMID 27368100; in vitro): These results suggest that PKC activates JAK2 and thereby STAT3 by directly phosphorylating T174 and S518.

DENR (Density-regulated protein) increases the expression of JAK2 by transcriptional regulation.
  Evidence (PMID 35440133; Mus musculus, MC-38 cell): DENR directly regulates JAK2 expression.

tyrphostin B42 (chemical) down-regulates the activity of JAK2.
  Evidence (PMID 11368440; Homo sapiens): The Janus kinase inhibitor, tyrphostine AG490, inhibits STAT3 activation, STAT3 DNA binding, and IL-2Ralpha mRNA and protein expression in parallel

DAB2IP (Disabled homolog 2-interacting protein) down-regulates the activity of JAK2 by binding.
  Evidence (PMID 27858941; Homo sapiens, vascular smooth muscle cell line): In vascular smooth muscle cells (VSMCs) treated with IFN-γ, DAB2IP directly binds to JAK2 and inhibits its kinase activity, limiting JAK-dependent STAT1/3 and PI3K–AKT phosphorylation and activation

NIN (Ninein) down-regulates JAK2 by binding.
  Evidence (PMID 25332239; Homo sapiens): We showed that jak2 directly phosphorylates the n-terminus ofnineinwhile the c-terminus ofnineininhibits jak2 kinase activity in vitro.

SH2B3 (SH2B adapter protein 3) down-regulates the activity of JAK2 by binding.
  Evidence (PMID 18618018; Mus musculus, 32D cell): we identified Lnk as a physiological negative regulator of JAK2 in stem cells and TPO/Mpl/JAK2/Lnk as a major regulatory pathway in controlling stem cell self-renewal and quiescence. we identify a direct interaction between Lnk and the Mpl/JAK2 complex that regulates various HSC functions.

SOCS3 (Suppressor of cytokine signaling 3) down-regulates the activity of JAK2 by binding.
  Evidence (PMID 24600449; Homo sapiens): The ability of SOCS3 to simultaneously bind to JAK and to the cytokine receptor explains the specificity of the suppression. SOCS3 binds JAK and gp130 receptor simultaneously, using two opposing surfaces: while the phosphotyrosine-binding groove on the SOCS3 SH2 domain is occupied by the gp130 receptor, a subdomain in the SH2 domain of SOCS3 is also required for inhibition of JAK, binding in a phospho-independent manner to a non-canonical surface of JAK2 (58, 59). The KIR of SOCS3 occludes the substrate-binding groove on JAK2.

2-[1-ethylsulfonyl-3-[4-(7H-pyrrolo[2,3-d]pyrimidin-4-yl)-1-pyrazolyl]-3-azetidinyl]acetonitrile (chemical) down-regulates the activity of JAK2 by chemical inhibition.
  Evidence (PMID 20363976; Homo sapiens): INCB028050 is a selective orally bioavailable JAK1/JAK2 inhibitor with nanomolar potency against JAK1 (5.9 nM) and JAK2 (5.7 nM).

AT9283 (chemical) down-regulates JAK2 by chemical inhibition.
  Evidence (Other; Homo sapiens; Selleck)

AZ 960 (chemical) down-regulates JAK2 by chemical inhibition.
  Evidence (Other; Homo sapiens; Selleck)

AZD1480 (chemical) down-regulates JAK2 by chemical inhibition.
  Evidence (Other; Homo sapiens; Selleck)

LSM-1231 (chemical) down-regulates the activity of JAK2 by chemical inhibition.
  Evidence (PMID 22037378; in vitro): Our data set represents the most detailed comprehensive assessment of the reactivity of known and clinical kinase inhibitors across the kinome published to date.   The data also show that for at least 15 of the 27 kinases that are the primary, intended targets for the compounds tested and that are represented in the assay panel, selective inhibitors, as assessed by both absolute selectivity across the kinome and selectivity relative to the primary target, are among the 72 tested here.

LY2784544 (chemical) down-regulates JAK2 by chemical inhibition.
  Evidence (Other; Homo sapiens; Selleck)

N-(cyanomethyl)-4-[2-[4-(4-morpholinyl)anilino]-4-pyrimidinyl]benzamide (chemical) down-regulates JAK2 by chemical inhibition.
  Evidence (Other; Homo sapiens; Selleck)

N-tert-butyl-3-[[5-methyl-2-[4-[2-(1-pyrrolidinyl)ethoxy]anilino]-4-pyrimidinyl]amino]benzenesulfonamide (chemical) down-regulates JAK2 by chemical inhibition.
  Evidence (Other; Homo sapiens; Selleck)

N-tert-butyl-3-[[5-methyl-2-[4-[2-(1-pyrrolidinyl)ethoxy]anilino]-4-pyrimidinyl]amino]benzenesulfonamide (chemical) down-regulates the activity of JAK2 by chemical inhibition.
  Evidence (PMID 22037378; in vitro): Our data set represents the most detailed comprehensive assessment of the reactivity of known and clinical kinase inhibitors across the kinome published to date.   The data also show that for at least 15 of the 27 kinases that are the primary, intended targets for the compounds tested and that are represented in the assay panel, selective inhibitors, as assessed by both absolute selectivity across the kinome and selectivity relative to the primary target, are among the 72 tested here.

NVP-BSK805 dihydrochloride (chemical) down-regulates JAK2 by chemical inhibition.
  Evidence (Other; Homo sapiens; Selleck)

TG101209 (chemical) down-regulates JAK2 by chemical inhibition.
  Evidence (Other; Homo sapiens; Selleck)

erlotinib hydrochloride (chemical) down-regulates JAK2 by chemical inhibition.
  Evidence (PMID 17178722; Homo sapiens, leukemia cell; JAK2(V617F), a mutant of tyrosine kinase JAK2. Erlotinib specifically targets the epidermal growth factor receptor (EGFR) tyrosine kinase, which is highly expressed and occasionally mutated in various forms of cancer. It binds in a reversible fashion to the adenosine triphosphate (ATP) binding site of the receptor.): This study shows that the anti-cancer drug erlotinib (tarceva) is a potent inhibitor of jak2(v617f) activity

ruxolitinib (chemical) down-regulates JAK2 by chemical inhibition.
  Evidence (Other; Homo sapiens; Selleck)

ruxolitinib (chemical) down-regulates the activity of JAK2 by chemical inhibition.
  Evidence (PMID 22037378; in vitro): Our data set represents the most detailed comprehensive assessment of the reactivity of known and clinical kinase inhibitors across the kinome published to date.   The data also show that for at least 15 of the 27 kinases that are the primary, intended targets for the compounds tested and that are represented in the assay panel, selective inhibitors, as assessed by both absolute selectivity across the kinome and selectivity relative to the primary target, are among the 72 tested here.

ruxolitinib phosphate (chemical) down-regulates the activity of JAK2 by chemical inhibition.
  Evidence (PMID 23061804; Homo sapiens): Ruxolitinib is a selective inhibitor of Janus kinases (JAK) 1 and 2, which are involved in the signalling pathway of various cytokines and growth factors essential to haematopoiesis.

tyrphostin B42 (chemical) down-regulates the activity of JAK2 by chemical inhibition.
  Evidence (PMID 11368440; Homo sapiens): The Janus kinase inhibitor, tyrphostine AG490, inhibits STAT3 activation, STAT3 DNA binding, and IL-2Ralpha mRNA and protein expression in parallel

PTPN1 (Tyrosine-protein phosphatase non-receptor type 1) down-regulates JAK2 by dephosphorylation at Tyr1008 (LPQDKEYyKVKEPGE), Tyr1007 (VLPQDKEyYKVKEPG).
  Evidence (PMID 15821101; Homo sapiens): Ptp1b has been shown to regulate the activation of cytokine receptors through the dephosphorylation of specific members of the jak family, namely jak2 and tyk2
  Evidence (PMID 15780598; Homo sapiens): JAK2 and STAT3 are dephosphorylated by PTP1B in vitro

PTPN1 (Tyrosine-protein phosphatase non-receptor type 1) down-regulates the activity of JAK2 by dephosphorylation at Tyr1008 (LPQDKEYyKVKEPGE), Tyr1007 (VLPQDKEyYKVKEPG).
  Evidence (PMID 11970898; Homo sapiens): Immunoblots with phospho-specific antibodies confirmed that PTP1B suppresses phosphorylation of the Jak2 activation site tyrosines (Y1007/Y1008) and Stat3 in a dose-dependent manner

PTPN12 (Tyrosine-protein phosphatase non-receptor type 12) down-regulates the activity of JAK2 by dephosphorylation at Tyr1007 (VLPQDKEyYKVKEPG), Tyr1008 (LPQDKEYyKVKEPGE).
  Evidence (PMID 11731619; Homo sapiens, HC-11 cell): PTP-PEST-Containing Lysates from EGF-Treated HC11 Cells Dephosphorylate JAK2 More Efficiently than Lysates from Control Cells phospho-JAK2-specific rabbit polyclonal antiserum (44-426, BioSource Technologies, Inc., Camarillo, CA) which recognizes Tyr1007/1008 in the activation site

PTPN12 (Tyrosine-protein phosphatase non-receptor type 12) down-regulates JAK2 by dephosphorylation.
  Evidence (PMID 11731619; Homo sapiens): In intact hc11 cells, ptp-pest was constitutively associated with jak2, and in response to egf treatment there was an increased level of ptp-pest in jak2 complexes. An in vitro phosphatase assay, using prl-activated jak2 as the substrate and lysates from hc11 cells as the source of ptp-pest, revealed that jak2 could serve as a ptp-pest substrate.

PTPN6 (Tyrosine-protein phosphatase non-receptor type 6) down-regulates the activity of JAK2 by dephosphorylation.
  Evidence (PMID 8943354; Chlorocebus aethiops): Direct association with and dephosphorylation of Jak2 kinase by the SH2-domain-containing protein tyrosine phosphatase SHP-1

PTPRC (Receptor-type tyrosine-protein phosphatase C) down-regulates the activity of JAK2 by dephosphorylation at Tyr1008 (LPQDKEYyKVKEPGE), Tyr1007 (VLPQDKEyYKVKEPG).
  Evidence (PMID 11201744; Mus musculus): CD45 is a JAK phosphatase and negatively regulates cytokine receptor signalling these results show that CD45 dephosphorylates functionally important tyrosine residues. It should be noted that, as with our phosphatase assays in vitro, Tyr 1022 and Tyr 1023 of JAK1, Tyr 1007 and Tyr 1008 of JAK2, and Tyr 1054 and Tyr 1055 of Tyk2 are indeed hyperphosphorylated in cd45-deficient cells
  Evidence (PMID 11201744; Mus musculus, BMMC cell): CD45 is a JAK phosphatase and negatively regulates cytokine receptor signalling
  Evidence (PMID 24252238; Homo sapiens): Src homology-2 (SH2) containing tyrosine phosphatase and CD45 tyrosine phosphatase play a major role in modulating JAK-STAT pathway. SH2 containing tyrosine phosphatases include SHP1 and SHP2 (shatterproof 1 & 2). Their SH2 domains allow attachment to the phospho-tyrosine residues present on activated receptors, JAKs or STAT proteins, leading to dephosphorylation of the substrates.

PTPRG (Receptor-type tyrosine-protein phosphatase gamma) down-regulates the activity of JAK2 by dephosphorylation at Tyr1008 (LPQDKEYyKVKEPGE), Tyr1007 (VLPQDKEyYKVKEPG).
  Evidence (PMID 25624455; Homo sapiens, monocyte): Deeper examination shows that JAKs are critically involved in integrin-mediated monocyte adhesion and that PTPRG activation leads to JAK2 dephosphorylation on the critical 1007–1008 phosphotyrosine residues, implying JAK2 inhibition and thus explaining the antiadhesive role of PTPRG.

PTPRJ (Receptor-type tyrosine-protein phosphatase eta) down-regulates the activity of JAK2 by dephosphorylation at Tyr813 (NSLFTPDyELLTEND), Tyr868 (GSVEMCRyDPLQDNT).
  Evidence (PMID 28912580; Homo sapiens): These results support PTPRJ preferentially dephosphorylating Y813 and Y868 in JAK2. We revealed that PTPRJ negatively regulates leptin signaling by dephosphorylating specific tyrosine residues (Y813 and Y868) in JAK2, the simultaneous phosphorylation of which plays a pivotal role in JAK2 activation.

ERK1/2 (protein family: MAPK3, MAPK1) down-regulates JAK2 by phosphorylation at Ser523 (GVSDVPTsPTLQRPT).
  Evidence (PMID 16705159; Chlorocebus aethiops, COS cell; 16705160:the phosphorylation of Jak2 on Ser523 inhibits Jak2 activity and represents a novel mechanism for the regulation of Jak2-dependent cytokine signaling.): We hypothesize that phosphorylation of ser523 in jak2 by erks 1 and/or 2 or other as-yet-unidentified kinases acts in a negative feedback manner

Gbeta (protein family: GNB5, GNB3, GNB1, GNB2, GNB4) down-regulates JAK2 by phosphorylation.
  Evidence (PMID 16705159; Homo sapiens; 16705160:the phosphorylation of Jak2 on Ser523 inhibits Jak2 activity and represents a novel mechanism for the regulation of Jak2-dependent cytokine signaling.): We hypothesize that phosphorylation of ser523 in jak2 by erks 1 and/or 2 or other as-yet-unidentified kinases acts in a negative feedback manner

JAK2 (Tyrosine-protein kinase JAK2) down-regulates the activity of JAK2 by phosphorylation at Tyr570 (VRREVGDyGQLHETE), Ser523 (GVSDVPTsPTLQRPT).
  Evidence (PMID 15143187; Homo sapiens, HEK-293 cell): JAK2 is autophosphorylated on tyrosines 221 and 1007. tyrosines 221 and 570 in JAK2 may serve as regulatory sites in JAK2, with phosphorylation of tyrosine 221 increasing kinase activity and phosphorylation of tyrosine 570 decreasing kinase activity
  Evidence (PMID 21841788; Homo sapiens): The jak2 jh2 domain functions as a negative regulator and is presumed to be a catalytically inactive pseudokinase, but the mechanism(s) for its inhibition of jak2 remains unknown. Here we show that jh2 is a dual-specificity protein kinase that phosphorylates two negative regulatory sites in jak2: ser523 and tyr570.

JAK2 (Tyrosine-protein kinase JAK2) down-regulates JAK2 by phosphorylation at Tyr317 (TEQDLQLyCDFPNII).
  Evidence (PMID 19364823; Homo sapiens, HEK-293 cell; 16705160:the phosphorylation of Jak2 on Ser523 inhibits Jak2 activity and represents a novel mechanism for the regulation of Jak2-dependent cytokine signaling.): Analysis of in vitro autophosphorylated jak2while cytokine receptor stimulation mediates the phosphorylation of both tyr317 and tyr637, these residues oppositely regulate jak2-dependent signaling: the mutation of tyr317 enhances jak2 function, suggesting a role for the phosphorylation of tyr317 in the inhibition of jak2. Conversely, mutation of tyr637 reduces jak2 signaling, suggesting a role for the phosphorylation of this residue in the activation of jak2.

MAPK1 (Mitogen-activated protein kinase 1) down-regulates JAK2 by phosphorylation at Ser523 (GVSDVPTsPTLQRPT).
  Evidence (PMID 16705159; Chlorocebus aethiops, COS cell; 16705160:the phosphorylation of Jak2 on Ser523 inhibits Jak2 activity and represents a novel mechanism for the regulation of Jak2-dependent cytokine signaling.): We hypothesize that phosphorylation of ser523 in jak2 by erks 1 and/or 2 or other as-yet-unidentified kinases acts in a negative feedback manner

MAPK3 (Mitogen-activated protein kinase 3) down-regulates JAK2 by phosphorylation at Ser523 (GVSDVPTsPTLQRPT).
  Evidence (PMID 16705159; Homo sapiens; 16705160:the phosphorylation of Jak2 on Ser523 inhibits Jak2 activity and represents a novel mechanism for the regulation of Jak2-dependent cytokine signaling.): We hypothesize that phosphorylation of ser523 in jak2 by erks 1 and/or 2 or other as-yet-unidentified kinases acts in a negative feedback manner

miR-618 (microRNA) destabilizes JAK2 by post transcriptional regulation.
  Evidence (PMID 39716199; Homo sapiens): For further exploration of this interaction, we conducted a dual-luciferase reporter assay. The findings indicated that after co-transfection of miR-618 mimics with JAK2 wild-type, the luciferase activity was significantly reduced, while co-transformation with the JAK2 mutant sequence had no effect (Fig. 3C).

AML1-ETO (fusion protein) represses the expression of JAK2 by transcriptional regulation (indirect).
  Evidence (PMID 22740448; Mus musculus, leukemia cell): Chromosome translocation 8q22;21q22 [t(8;21)] is commonly associated with acute myeloid leukemia (AML), and the resulting AML1-ETO fusion proteins are involved in the pathogenesis of AML. To identify novel molecular and therapeutic targets, we performed combined gene expression microarray and promoter occupancy (ChIP-chip) profiling using Lin(-)/Sca1(-)/cKit(+) cells, the major leukemia cell population, from an AML mouse model induced by AML1-ETO9a (AE9a).CD45, a protein tyrosine phosphatase and a negative regulator of cytokine/growth factor receptor and JAK/STAT signaling, is among those targets. Its expression is substantially down-regulated in leukemia cells. Consequently, JAK/STAT signaling is enhanced.

CBL (E3 ubiquitin-protein ligase CBL) destabilizes JAK2 by ubiquitination at Lys970 (GMEYLGTkRYIHRDL).
  Evidence (PMID 28676638; Homo sapiens): K63 linked poly-ubiquitination on K970 of JAK2 kinase domain is promoted by Cbl.

SOCS1 (Suppressor of cytokine signaling 1) destabilizes JAK2 by ubiquitination.
  Evidence (PMID 14522994; Homo sapiens): Shp-2 regulates socs-1-mediated janus kinase-2 ubiquitination/degradation downstream of the prolactin receptor

JAK2 (Tyrosine-protein kinase JAK2) acts, with unknown effect, on JAK2 by phosphorylation at Tyr1007 (VLPQDKEyYKVKEPG).
  Evidence (PMID 9111318; in vitro): Within the Jak2 kinase domain, there is a region that has considerable sequence homology to the regulatory region of the insulin receptor and contains two tyrosines, Y1007 and Y1008, that are potential regulatory sites. Y1007 and Y1008 are sites of trans- or autophosphorylation in vivo and in in vitro kinase reactions. Mutation of Y1007, or both Y1007 and Y1008, to phenylalanine essentially eliminated kinase activity, whereas mutation of Y1008 to phenylalanine had no detectable effect on kinase activity